Low-density lipoprotein receptor (LDLR, UniProt P01130)

Organism: Homo sapiens

Function
Binds LDL, the major cholesterol-carrying lipoprotein of plasma, and transports it into cells by endocytosis. In order to be internalized, the receptor-ligand complexes must first cluster into clathrin-coated pits.

Reactions it takes part in
Low-density lipoprotein receptor => Low-density lipoprotein receptor